SERPINA3: innate immunity interactions
Curated in InnateDB. Organism: Homo sapiens.

CMA1 cleaves SERPINA3 (protein cleavage; CMA1 as enzyme, SERPINA3 as enzyme). protease assay, PMID 8226889